Pathway figure: Proposed mechanisms for C-phycocyanin-induced apoptosis, migration and cell cycle arrest in MDA-MB-231 cells
Paper: C-Phycocyanin exerts anti-cancer effects via the MAPK signaling pathway in MDA-MB-231 cells. Liangqian Jiang, et al. Cancer Cell Int. 2018;18:12. PMC5785878, Fig. 7
Text mining of the figure suggests these Homo sapiens genes: MAPK12, PC, MAPK10, MAPK9, MAPK8, CCND1, MAPK13, MAPK14, FAS, MAPK11, CDK2, FASLG

Caption: Schematic model of the proposed mechanisms for C-phycocyanin-induced apoptosis, migration and cell cycle arrest in MDA-MB-231 cells
